Compound: (S)-Laudanine
KEGG compound C20712
Also called: (+)-Laudanidine; 5-[((1S)-6,7-Dimethoxy-2-methyl-1,2,3,4-tetrahydroisoquinolin-1-yl)methyl]-2-methoxyphenol

Properties:
* Formula: C20H25NO4
* Exact mass: 343.1784
* Mol weight: 343.4168

Reactions:
* (S)-Reticuline + S-Adenosyl-L-methionine <=> (S)-Laudanine + S-Adenosyl-L-homocysteine (R10605, EC 2.1.1.291)

Cross-references:
* CAS: 3122-95-0
* PubChem: 254741181
